# Ornithine carbamoyltransferase (gene ARGF, UniProt Q9R3D1, HMDBP12480); also called OTCase

Organism: Neisseria elongata
EC: 2.1.3.3
Specific function: Reversibly catalyzes the transfer of the carbamoyl group from carbamoyl phosphate (CP) to the N(epsilon) atom of ornithine (ORN) to produce L-citrulline.
Domains: OTCace (PF00185), OTCace_N (PF02729)

## Associated metabolites
Carbamoyl

## Pathways
L-arginine biosynthesis

## Gene Ontology
Biological process: arginine biosynthetic process
Cellular component: cytoplasm
Molecular function: amino acid binding; ornithine carbamoyltransferase activity

## References
PMID 10368955